(2S,5S)-5-carboxymethylproline cyclo-ligase (AMP-forming)
KEGG reaction R10556

## Equation
ATP + (2S,5S)-trans-Carboxymethylproline <=> AMP + Diphosphate + (3S,5S)-Carbapenam-3-carboxylic acid

## Compounds
  ATP (C00002, C10H16N5O13P3)
  Diphosphate (C00013, H4P2O7)
  AMP (C00020, C10H14N5O7P)
  (2S,5S)-trans-Carboxymethylproline (C17366, C7H11NO4)
  (3S,5S)-Carbapenam-3-carboxylic acid (C17367, C7H9NO3)

## Substrate-product pairs
  (2S,5S)-trans-Carboxymethylproline / (3S,5S)-Carbapenam-3-carboxylic acid (RC03195)

## Pathways
  Carbapenem biosynthesis (map00332)
  Metabolic pathways (map01100)
  Biosynthesis of secondary metabolites (map01110)

## Modules
  Carbapenem-3-carboxylate biosynthesis, pyrroline-5-carboxylate + malonyl-CoA => carbapenem-3-carboxylate (M00675)

## Enzymes
  carbapenam-3-carboxylate synthase (EC 6.3.3.6)

## Orthologs
  carbapenam-3-carboxylate synthase (cpmA, carA, K18316)
  carbapenam-3-carboxylate synthase (thnM, K18582)

## Cross-references
  RHEA: 36706
